# Fur regulon

Organism: Pseudomonas aeruginosa PAO1
Source: CollecTF

Repressed targets (52):
- prrF1 (PA4704.1), ncRNA: site GGAAATGAGAATCATTATT at NC_002516.2:5283967-5283985, Consensus search, EMSA, Northern blot, PMID 15210934
- prrF2 (PA4704.2), ncRNA: site GATAATGAGAATAGTTATT at NC_002516.2:5284179-5284197, Consensus search, EMSA, Northern blot, PMID 15210934
- PA4471, hypothetical protein: site GAAAACAATAATCAATCTC at NC_002516.2:5000327-5000345, Consensus search, DNAse footprinting, EMSA, Primer Extension assay, PMID 9045799; site GATAATGAGATTGATTATT at NC_002516.2:5000321-5000339, Consensus search, DNAse footprinting, EMSA, Primer Extension assay, PMID 9045799
- phuR (PA4710), heme/hemoglobin uptake outer membrane receptor PhuR: site CAAAACGCATATCTGAATC at NC_002516.2:5289100-5289118, DNAse footprinting, RNAse protection, PMID 10658665; site GATAATTATTTGCATTAGC at NC_002516.2:5289124-5289142, DNAse footprinting, RNAse protection, PMID 10658665; site GATAATTATTTGCATTAGC at NC_002516.2:5289124-5289142, Beta-gal reporter assay, Consensus search, DNA-array expression analysis, PMID 12207696
- PA0929, two-component response regulator: site ACGATTGCTAATCAATCTT at NC_002516.2:1015908-1015926, DNAse footprinting, EMSA, Genomic SELEX, RNAse protection, PMID 8633080
- hemO (PA0672), heme oxygenase: site ATAATTGAGAATCGTTATT at NC_002516.2:732883-732901, DNAse footprinting, EMSA, Genomic SELEX, RNAse protection, PMID 8633080; site GACATTGAGATTCAATAAC at NC_002516.2:732860-732878, DNAse footprinting, EMSA, Genomic SELEX, RNAse protection, PMID 8633080; site GACATTGAGATTCAATAAC at NC_002516.2:732860-732878, Beta-gal reporter assay, Consensus search, DNA-array expression analysis, PMID 12207696
- PA4634, hypothetical protein: site CTGAATGAAACCCAATCTT at NC_002516.2:5203316-5203334, DNAse footprinting, EMSA, Genomic SELEX, RNAse protection, PMID 8633080
- pmpR (PA0964), transcriptional regulator PmpR: site GAAGATGGTAATTAATTGC at NC_002516.2:1053333-1053351, DNAse footprinting, EMSA, Genomic SELEX, RNAse protection, PMID 8633080
- nuoA (PA2637), NADH-quinone oxidoreductase subunit A: site GCAAACGATATTCATTATC at NC_002516.2:2982462-2982480, DNAse footprinting, EMSA, Genomic SELEX, RNAse protection, PMID 8633080
- PA4515, hydroxylase: site GCCAATGATATTGATTTGC at NC_002516.2:5056049-5056067, DNAse footprinting, EMSA, Genomic SELEX, RNAse protection, PMID 8633080; site TCCAATGCAAATCAATATC at NC_002516.2:5056043-5056061, DNAse footprinting, EMSA, Genomic SELEX, RNAse protection, PMID 8633080
- pvdS (PA2426), extracytoplasmic-function sigma-70 factor: site GTAATTGACAATCATTATC at NC_002516.2:2722073-2722091, DNAse footprinting, EMSA, Genomic SELEX, RNAse protection, PMID 8633080; site GTAATTGACAATCATTATC at NC_002516.2:2722073-2722091, Beta-gal reporter assay, Consensus search, DNA-array expression analysis, PMID 12207696
- cyoE (PA1321), protoheme IX farnesyltransferase: site GTTATTGAGAATCATTGGC at NC_002516.2:1433131-1433149, DNAse footprinting, EMSA, Genomic SELEX, RNAse protection, PMID 8633080
- PA4513, oxidoreductase: site TTTATCGCAACTGATTATC at NC_002516.2:5053498-5053516, DNAse footprinting, EMSA, Genomic SELEX, RNAse protection, PMID 8633080
- PA3410, ECF subfamily sigma-70 factor: site TTTTATGATAATGATTTTC at NC_002516.2:3819144-3819162, DNAse footprinting, EMSA, Genomic SELEX, RNAse protection, PMID 8633080; site TTTTATGATAATGATTTTC at NC_002516.2:3819144-3819162, Consensus search, DNA-array expression analysis, PMID 12207696
- PA4570, hypothetical protein: site GATAATAAGAATTATTCTC at NC_002516.2:5117921-5117939, Beta-gal reporter assay, Consensus search, DNA-array expression analysis, PMID 12207696
Operon PA1301 to PA1300
  - PA1301, transmembrane sensor: site GCGAATGATAATACATATC at NC_002516.2:1409836-1409854, Beta-gal reporter assay, Consensus search, DNA-array expression analysis, PMID 12207696
  - PA1300, ECF subfamily sigma-70 factor
Operon PA3407 to PA3408
  - hasAp (PA3407), heme acquisition protein HasA: site TGTAATAAGAATCAGTCTC at NC_002516.2:3817363-3817381, Beta-gal reporter assay, Consensus search, DNA-array expression analysis, PMID 12207696
  - hasR (PA3408), heme uptake outer membrane receptor HasR
Operon PA0472 to PA0471
  - PA0472, RNA polymerase sigma factor: site AAAAACGAGAATTATTCGC at NC_002516.2:534061-534079, Beta-gal reporter assay, Consensus search, DNA-array expression analysis, PMID 12207696
  - PA0471, transmembrane sensor
Operon PA2034 to PA2033
  - PA2034, hypothetical protein: site GCAAATGCTAATCATTCGC at NC_002516.2:2222804-2222822, Beta-gal reporter assay, Consensus search, DNA-array expression analysis, PMID 12207696
  - PA2033, hypothetical protein
Operon PA0930 to PA0929
  - PA0930, two-component sensor: site ACGATTGCTAATCAATCTT at NC_002516.2:1015908-1015926, Beta-gal reporter assay, Consensus search, DNA-array expression analysis, PMID 12207696
Operon PA4359 to PA4358
  - PA4359, ferrous iron transporter A: site GCTGATTACCATCATGATG at NC_002516.2:4885993-4886011, Beta-gal reporter assay, Consensus search, DNA-array expression analysis, PMID 12207696
  - PA4357, hypothetical protein
  - PA4358, ferrous iron transporter B
Operon PA4708 to PA4709
  - phuT (PA4708), heme-transporter PhuT: site GCTAATGCAAATAATTATC at NC_002516.2:5289124-5289142, Beta-gal reporter assay, Consensus search, DNA-array expression analysis, PMID 12207696
  - PA4709, hemin degrading factor
Operon PA4516 to PA4515
  - PA4516, hypothetical protein: site TCCAATGCAAATCAATATC at NC_002516.2:5056043-5056061, Beta-gal reporter assay, Consensus search, DNA-array expression analysis, PMID 12207696
- icmP (PA4370), insulin-cleaving metalloproteinase outer membrane protein: site AAAAATGCAAATCTTTCGC at NC_002516.2:4898084-4898102, Beta-gal reporter assay, Consensus search, DNA-array expression analysis, PMID 12207696
Operon PA4467 to PA4471
  - PA4467, hypothetical protein: site GATAATGAGATTGATTATT at NC_002516.2:5000321-5000339, Beta-gal reporter assay, Consensus search, DNA-array expression analysis, PMID 12207696
  - sodM (PA4468), superoxide dismutase
  - PA4469, hypothetical protein
  - fumC1 (PA4470), fumarate hydratase
- PA0968, hypothetical protein: site GAAGATGGTAATTAATTGC at NC_002516.2:1053333-1053351, Consensus search, DNA-array expression analysis, PMID 12207696
- fpvI (PA2387), RNA polymerase sigma factor: site CTTGATGAGAATTATTATA at NC_002516.2:2640961-2640979, Consensus search, DNA-array expression analysis, PMID 12207696
- tonB1 (PA5531), transporter TonB: site CTGAATGATAATAATTATC at NC_002516.2:6225972-6225990, Consensus search, DNA-array expression analysis, PMID 12207696
Operon PA4220 to PA4221
  - PA4220, hypothetical protein: site CATAATGATAAGCATTATC at NC_002516.2:4726833-4726851, Consensus search, DNA-array expression analysis, PMID 12207696
  - fptA (PA4221), Fe(III)-pyochelin outer membrane receptor
- PA5217, iron ABC transporter substrate-binding protein: site ACGAATGATAAGAAATCTC at NC_002516.2:5875616-5875634, Consensus search, DNA-array expression analysis, PMID 12207696
- PA3530, hypothetical protein: site AATAATGAGAATGATTGTC at NC_002516.2:3949791-3949809, Consensus search, DNA-array expression analysis, PMID 12207696
Operon PA2468 to PA2467
  - foxI (PA2468), ECF sigma factor FoxI: site GACAATGCGATTCATTATC at NC_002516.2:2786909-2786927, Consensus search, DNA-array expression analysis, PMID 12207696
  - foxR (PA2467), anti-sigma factor FoxR
- pvdQ (PA2385), acyl-homoserine lactone acylase PvdQ: site GATAATGGCGATCTTCATC at NC_002516.2:2639621-2639639, Consensus search, DNA-array expression analysis, PMID 12207696
Operon PA4896 to PA4895
  - PA4896, RNA polymerase sigma factor: site GCAAATGAAAACTATTATC at NC_002516.2:5491221-5491239, Consensus search, DNA-array expression analysis, PMID 12207696
  - PA4895, transmembrane sensor
- pchR (PA4227), transcriptional regulator PchR: site GGAAATGAGATTTATTATC at NC_002516.2:4742370-4742388, Consensus search, DNA-array expression analysis, PMID 12207696
Operon PA3899 to PA3900
  - PA3899, RNA polymerase sigma factor: site TAAAATGATAACTATTATC at NC_002516.2:4367231-4367249, Consensus search, DNA-array expression analysis, PMID 12207696
  - PA3900, transmembrane sensor
Operon PA3410 to PA3409
  - PA3409, transmembrane sensor
- PA4156, TonB-dependent receptor: site CCAAATGGGAATGACTCTC at NC_002516.2:4652468-4652486, FURTA, qPCR [quantitative real-time], PMID 21546589

Regulator gene: Q03456, ferric uptake regulation protein
